# fructose PTS system EIIA component
KEGG ortholog K11194
Symbol: levD
EC: 2.7.1.202

Reactions catalysed
- Protein N(pi)-phospho-L-histidine + D-Fructose <=> Protein histidine + D-Fructose 1-phosphate (R03232)

Pathways
- Fructose and mannose metabolism (map00051)
- Phosphotransferase system (PTS) (map02060)

Functional classification
- KEGG Orthology (KO) > Brite Hierarchies > Protein families: signaling and cellular processes > Transporters
- Enzymes > 2. Transferases > 2.7  Transferring phosphorus-containing groups > 2.7.1  Phosphotransferases with an alcohol group as acceptor > 2.7.1.202  protein-Npi-phosphohistidine---D-fructose phosphotransferase
- Transporters > Phosphotransferase system (PTS) > Enzyme II > Fructose-specific II component

Genes in model organisms
- Bacillus subtilis subsp. subtilis 168: levD

Cross-references
- COG: COG2893
- GO: 0008982
- TC: 4.A.6.1.2

References
- Martin-Verstraete I et al. Levanase operon of Bacillus subtilis includes a fructose-specific phosphotransferase system regulating the expression of the operon. J Mol Biol 214:657-71 (1990) PMID:2117666
